TsrR regulon
Shewanella sp MR-7, RegPrecise 3

Biological process: Thiosulfate reduction
Effector: Thiosulfate
Regulator family: [Other]
Regulator locus tag: Shewmr7_3532
Regulog: TsrR - Shewanellaceae
Regulator type: Transcription factor
Size: 14 genes in 2 operons
Method: comparative genomics reconstruction; positions are relative to the first gene's start codon

Regulated operons:
Operon ccmF-2-ccmL-ccmH
  Site: GGTTTTTGAGATCTAAAAAGAC at -316 (score 6.4)
  ccmF-2 (Shewmr7_3543): Cytochrome c heme lyase subunit CcmF
  ccmL (Shewmr7_3544): Cytochrome c heme lyase subunit CcmL
  ccmH (Shewmr7_3545): Thioredoxin
Operon tsrA-tsrB-tsrC-tsrD-tsrE-tsrF-tsrG-tsrH-tsrI-tsrY-tsrR
  Site: GTCTTTTTAGATCTCAAAAACC at -253 (score 6.4)
  tsrA (Shewmr7_3542): Predicted thiosulfate respiratory reductase, cytochrome c-552/4 subunit TsrA
  tsrB (Shewmr7_3541): Predicted thiosulfate respiratory reductase, rhodanese domain protein TsrB
  tsrC (Shewmr7_3540): Predicted thiosulfate respiratory reductase maturation protein TsrC, peptidyl-prolyl cis-trans isomerase
  tsrD (Shewmr7_3539): Predicted thiosulfate respiratory reductase maturation protein TsrD, cytochrome c-type heme lyase
  tsrE (Shewmr7_3538): Predicted thiosulfate respiratory reductase, 4Fe-4S protein TsrE
  tsrF (Shewmr7_3537): Predicted thiosulfate respiratory reductase, integral transmembrane protein TsrF
  tsrG (Shewmr7_3536): Predicted thiosulfate respiratory reductase maturation protein, outer-membrane lipoprotein TsrG
  tsrH (Shewmr7_3535): Predicted thiosulfate respiratory reductase maturation protein TsrH
  tsrI (Shewmr7_3534): Predicted thiosulfate respiratory reductasematuration protein TsrI (ATPase)
  tsrY (Shewmr7_3533): Predicted thiosulfate respiratory reductase maturation transmembrane protein TsrJ
  tsrR (Shewmr7_3532): Predicted transcriptional regulator, winged HTH domain
